Curated chemical-gene interactions, Comparative Toxicogenomics Database
Organism: organism not stated

The compound results in decreased activity of protein:
- CPE, FURIN, PCSK1, PCSK2 (PMID 21540292)

The compound affects the secretion of protein:
- CRH (PMID 19210399)

The compound results in increased activity of protein alternative form:
- DRD2 (PMID 8032591)

The compound results in increased secretion of protein:
- NPPA (PMID 8234284)

Interactions in context:
- AGT protein modified form results in increased abundance of the compound (PMID 24342267)
- AGT protein results in increased secretion of the compound (PMID 1653766)
- Enalaprilat inhibits the reaction [AGT protein modified form results in increased abundance of the compound] (PMID 24342267)
- NGF protein inhibits the reaction [the compound results in decreased expression of AKT1 protein modified form] (PMID 16338971)
- NGF protein inhibits the reaction [the compound results in increased cleavage of CASP12 protein alternative form] (PMID 16338971)
- NGF protein inhibits the reaction [the compound results in increased cleavage of CASP3 protein] (PMID 16338971)
- CAT protein inhibits the reaction [the compound affects the localization of CYCS protein] (PMID 16338971)
- CAT protein inhibits the reaction [the compound affects the localization of XBP1 protein] (PMID 16338971)
- CAT protein inhibits the reaction [the compound results in increased expression of DDIT3 protein] (PMID 16338971)
- CAT protein inhibits the reaction [the compound results in increased expression of HSPA5 protein] (PMID 16338971)
- DBH protein affects the abundance of the compound (PMID 17414256, 9072070)
- DBH protein results in increased abundance of the compound (PMID 4854165)
- DBH protein results in increased chemical synthesis of the compound (PMID 16163519, 16931444)
- NGF protein inhibits the reaction [the compound results in increased expression of DDIT3 protein] (PMID 16338971)
- NGF protein inhibits the reaction [the compound results in increased expression of HSPA5 protein] (PMID 16338971)
- INS protein results in decreased activity of the compound (PMID 3883997)
- INS protein results in increased abundance of the compound (PMID 9124547)
- MAOA protein results in decreased amination of the compound (PMID 22023459)
- MAOA protein results in increased metabolism of the compound (PMID 18361446, 21405131)
- MAOA protein results in increased oxidation of the compound (PMID 21923198, 7430361)
- NGF protein inhibits the reaction [the compound affects the localization of XBP1 protein] (PMID 16338971)
- NPY protein results in decreased secretion of the compound (PMID 2455193)
- [PDYN protein affects the activity of OPRK1 protein] which results in decreased secretion of the compound (PMID 2987744)
- PRKCD protein affects the reaction [the compound results in increased phosphorylation of SHC1 protein alternative form] (PMID 19168439)
- PRKCE protein promotes the reaction [the compound results in increased phosphorylation of SHC1 protein alternative form] (PMID 19168439)
- SLC22A2 protein results in increased transport of the compound (PMID 9812985)

Effects on cell and tissue processes:
- 2-(4-morpholinyl)-8-phenyl-4H-1-benzopyran-4-one inhibits the reaction [CAT protein inhibits the reaction [the compound results in increased apoptotic process]], in PC12 Cells (PMID 16338971)
- 2-(4-morpholinyl)-8-phenyl-4H-1-benzopyran-4-one inhibits the reaction [NGF protein inhibits the reaction [the compound results in increased apoptotic process]], in PC12 Cells (PMID 16338971)
- BCL2 protein inhibits the reaction [the compound results in increased apoptotic process], in Heart, Endothelial Cells, Cells, Cultured (PMID 14732211)
- CAT protein inhibits the reaction [the compound results in increased apoptotic process], in PC12 Cells (PMID 16338971)
- CAT protein inhibits the reaction [the compound results in increased apoptotic process], in Heart, Endothelial Cells, Cells, Cultured (PMID 17041759)
- NGF protein inhibits the reaction [the compound results in increased apoptotic process], in PC12 Cells (PMID 16338971)
- the compound results in increased apoptotic process, in Myocytes, Cardiac (PMID 12357106)
- the compound results in increased apoptotic process, in Myocytes, Cardiac, Cells, Cultured (PMID 15816327)
- the compound results in increased apoptotic process, in Heart (PMID 12025466)
- Wortmannin inhibits the reaction [CAT protein inhibits the reaction [the compound results in increased apoptotic process]], in PC12 Cells (PMID 16338971)
- Wortmannin inhibits the reaction [NGF protein inhibits the reaction [the compound results in increased apoptotic process]], in PC12 Cells (PMID 16338971)
- the compound results in increased cell population proliferation, in Hepatocytes, Cells, Cultured (PMID 2816781)
- the compound results in increased cell population proliferation, in Endothelial Cells, Cells, Cultured (PMID 2816781)
- Ouabain inhibits the reaction [the compound results in increased gluconeogenesis] (PMID 6273231)
- Cyclic AMP affects the reaction [the compound results in increased glycogen catabolic process] (PMID 7513838)
- the compound results in increased glycogen catabolic process (PMID 7513838)
- the compound results in increased glycogen catabolic process, in Astrocytes (PMID 10781693)
- [TAC1 protein alternative form co-treated with the compound] results in increased glycogen catabolic process, in Cell Line, Tumor (PMID 7513838)
- the compound results in decreased lipid biosynthetic process, in Fetus, Hepatocytes, Cells, Cultured (PMID 2667643)
- Glucose inhibits the reaction [INS protein inhibits the reaction [the compound results in increased lipid catabolic process]], in Adipocytes (PMID 3516827)
- INS protein inhibits the reaction [the compound results in increased lipid catabolic process], in Adipocytes (PMID 3516827)
- amezinium promotes the reaction [the compound results in increased regulation of blood pressure], in Blood Vessels (PMID 7197970)
- [Epinephrine co-treated with Dopamine co-treated with the compound co-treated with Vasopressins] results in increased regulation of blood pressure, in Cardiovascular System (PMID 16803915)
- INS protein inhibits the reaction [the compound results in increased regulation of blood pressure], in Arteries (PMID 9269636)
- the compound results in increased regulation of blood pressure, in Blood Vessels (PMID 7197970)
- [Reserpine results in decreased abundance of the compound] inhibits the reaction [amezinium results in increased regulation of blood pressure], in Blood Vessels (PMID 7197970)
- [Reserpine results in decreased abundance of the compound] inhibits the reaction [Tyramine results in increased regulation of blood pressure], in Blood Vessels (PMID 7197970)
- the compound results in increased regulation of cell size, in Myocytes, Cardiac, Cells, Cultured (PMID 2816781)
- [Reserpine results in decreased abundance of the compound] inhibits the reaction [amezinium results in increased regulation of heart rate], in Heart (PMID 7197970)
- the compound results in increased renal sodium excretion, in Hypothalamus (PMID 8234284)
- KNG1 protein inhibits the reaction [the compound results in increased vasoconstriction], in Carotid Arteries (PMID 3257364)
- the compound results in increased vasoconstriction, in Forearm, Blood Vessels (PMID 1653766)
- the compound results in increased vasoconstriction, in Arterioles (PMID 2163775)
- the compound results in increased vasoconstriction (PMID 2987744)
- NPPA protein inhibits the reaction [the compound results in increased vasoconstriction], in Arterioles (PMID 2163775)
- Phentolamine inhibits the reaction [the compound results in increased vasoconstriction] (PMID 2987744)
- [[PDYN protein affects the activity of OPRK1 protein] which results in decreased secretion of the compound] which results in increased vasodilation, in Blood Vessels (PMID 2987744)

Compound: Norepinephrine (MeSH D009638)
